microRNA: hsa-miR-223-3p
Species: Homo sapiens
Database: DIANA-TarBase

Experimentally supported targets (43):
GFPT1 PRDM1 ENTPD1 STAT3 GBF1 COX7A2L TTBK2 SOX5 RASGRP1 C22orf46P CPEB4 XPO1 AGO2 KDELR3 FAM135A GDI1 MINK1 FADS1 TMEM69 SERINC1 RRP12 CNP RGS1 SLC7A5 DDIT4
MARCHF6 RNF213 RMDN3 MALT1 POU2F1 CAT MT1E MECP2 NFIA ZBTB20 DMD TMTC2 WDR7 IL6ST KANSL3 FBXO3 DUSP10 HLA-DMB
